Reaction: (7Z)-hexadecenoyl-CoA (MNXM1101255) + O2 (MNXM735438) = (2E,7Z)-hexadecadienoyl-CoA (MNXM1101973) + H2O2 (MNXM732620)
Mass and charge balanced.
Compounds:
- (7Z)-hexadecenoyl-CoA (MNXM1101255; chebi:87698), C37H60N7O17P3S, charge -4, SMILES CCCCCCCC/C=C\CCCCCC(=O)SCCNC(=O)CCNC(=O)[C@H](O)C(C)(C)COP(=O)([O-])OP(=O)([O-])OC[C@H]1O[C@@H](N2C=NC3=C2N=CN=C3N)[C@H](O)[C@@H]1OP(=O)([O-])[O-]
- O2 (MNXM735438; chebi:15379), O2, charge 0, SMILES O=O
- (2E,7Z)-hexadecadienoyl-CoA (MNXM1101973; chebi:87717), C37H58N7O17P3S, charge -4, SMILES CCCCCCCC/C=C\CCC/C=C/C(=O)SCCNC(=O)CCNC(=O)[C@H](O)C(C)(C)COP(=O)([O-])OP(=O)([O-])OC[C@H]1O[C@@H](N2C=NC3=C2N=CN=C3N)[C@H](O)[C@@H]1OP(=O)([O-])[O-]
- H2O2 (MNXM732620; chebi:16240), H2O2, charge 0, SMILES [H]OO[H]

The same reaction in each source database:
- BiGG: Hydrogen peroxide + Trans,Cis-Hexadeca-2,7-Dienoyl Coenzyme A = O2 O2 + 7Z-Hexadecenoyl Coenzyme A
- VMH: O2 + 7Z-Hexadecenoyl Coenzyme A => Hydrogen peroxide + Trans,Cis-Hexadeca-2,7-Dienoyl Coenzyme A

Names: Acyl Coenzyme A Oxidase

Source identifiers: BiGG HMR_3346, VMH HMR_3346
MetaNetX MNXR158680
